Automatic matches of the figure's words to Homo sapiens gene names (unchecked): CAT, MT-CO2, TLR2, TLR4, MPO, CXCR2
Automatic matches of the figure's words to Mus musculus gene names (unchecked): fc, pma, Cat, Padis4, mt-Co2, Tlr2, Mpo, Cxcr2

Caption: Suicidal NETosis (top). PKC and ROS play pivotal roles in suicidal NETosis. PKC can be activated directly by PMA or indirectly by A23187 and antibodies that increase Ca2+ in the cytoplasm. PKC can also be activated through the FPR-PLC-DAG signaling pathway. Activated PKC facilitates NOX-driven ROS production through the RAF/MEK/ERK pathway. ROS production can be stimulated by IL-8, which activates NF-κB and in turn induces the production of iNOS and COX2 by ROS. Subsequently, ROS induces the release of neutrophil enzymes from azurophilic granules and activates PAD4 by inducing thioredoxin (TRX). Ca2+ also contributes to the activation of PAD4. Activated PAD4 catalyzes the citrullination of histones, leading to chromatin decondensation. Finally, the chromatin threads and neutrophil enzymes form NETs in the cytoplasm, and neutrophils release NETs through membrane rupture. Vital NETosis (bottom). This process is mainly mediated by Ca2+ but is independent of ROS. The cytoplasmic level of Ca2+ can be elevated through diverse pathways, such as TLR2, TLT4, and the complement receptor. The Ca2+ elevation stimulates PAD4, which sequentially provokes histone citrullination, histone decondensation, and NET formation. As NETs are stored within vesicles, neutrophils can release them without membrane rupture.
Paper: Tumor regionalization after surgery: Roles of the tumor microenvironment and neutrophil extracellular traps. Su-Bin Kwak, et al. Exp Mol Med. 2022 Jun;54(6):720-729. PMC9256747, F2
Pathway figure: Molecular mechanisms underlying suicidal NETosis and vital NETosis
